Reaction: isopimaradiene-diol = isopimara-7,15-dienal + H2O
Mass and charge balanced.

The same reaction in each source database:
- MetaCyc: isopimaradiene-diol => isopimara-7,15-dienal + H2O
- ModelSEED: isopimara-7,15-diene-diol = H2O + Isopimaradienal

Names: RXN-8537.c

Source identifiers: MetaCyc RXN-8537, ModelSEED rxn24993
MetaNetX MNXR122367
